Mycbp2 (MGI:MGI:2179432)
GO-CAM causal activity model. Organism: Mus musculus.

Annotated activities:
- Mycbp2 has identical protein binding; input Mycbp2 [physical interaction: PMID 15976448]
- Mycbp2 acts causally upstream of or within regulation of protein localization [mutant phenotype: PMID 18031680]
- Mycbp2 acts causally upstream of or within branchiomotor neuron axon guidance [mutant phenotype: PMID 18031680]
- Mycbp2 acts causally upstream of or within motor neuron axon guidance (occurs in spinal cord; occurs in motor neuron) [mutant phenotype: PMID 18031680]
- Mycbp2 acts causally upstream of or within negative regulation of protein catabolic process [direct assay: PMID 19398581]
- Mycbp2 acts causally upstream of or within central nervous system projection neuron axonogenesis (occurs in motor neuron; occurs in spinal cord) [mutant phenotype: PMID 18031680]
- Mycbp2 acts causally upstream of or within cell morphogenesis involved in neuron differentiation (occurs in spinal cord; results in morphogenesis of motor neuron) [mutant phenotype: PMID 18031680]
- Mycbp2 acts causally upstream of or within regulation of cytoskeleton organization [mutant phenotype: PMID 18031680]
- Mycbp2 has protein binding; input Fbxo45 [physical interaction: PMID 19398581]
Other statements:
- Mycbp2 (located in axon (part of neuron)) [direct assay: PMID 18031680]
- Mycbp2 (located in microtubule cytoskeleton (part of neuron)) [direct assay: PMID 18031680]
- central nervous system projection neuron axonogenesis (occurs in spinal cord) [mutant phenotype: PMID 18031680]
- motor neuron axon guidance (occurs in spinal cord) [mutant phenotype: PMID 18031680]